Ortholog: histone acetyltransferase MYST2
KEGG ortholog K11307
Symbol: MYST2, HBO1, KAT7
EC: 2.3.1.48

## Functional classification
KEGG Orthology (KO) > Brite Hierarchies > Protein families: genetic information processing > Transcription factors
KEGG Orthology (KO) > Brite Hierarchies > Protein families: genetic information processing > Chromosome and associated proteins
Enzymes > 2. Transferases > 2.3  Acyltransferases > 2.3.1  Transferring groups other than aminoacyl groups > 2.3.1.48  histone acetyltransferase
Transcription factors > Eukaryotic type > Zinc finger > Cys2HisCys zinc factors
Chromosome and associated proteins > Eukaryotic type > Histone modification proteins > HATs (histone acetyltransferases)
Chromosome and associated proteins > Eukaryotic type > Histone modification proteins > HAT complexes > HBO1 complex

## Genes in model organisms
Homo sapiens (human): KAT7
Mus musculus (house mouse): Kat7
Drosophila melanogaster (fruit fly): chm
Rattus norvegicus (rat): Kat7
Danio rerio (zebrafish): kat7b

## Cross-references
GO: 0004402

## References
Burke TW et al. Replication factors MCM2 and ORC1 interact with the histone acetyltransferase HBO1. J Biol Chem 276:15397-408 (2001) doi:10.1074/jbc.M011556200
